IL2-mediated signaling events
Source: NCI Pathway Interaction Database, through Pathway Commons. Organism: Homo sapiens.
Genes (54): BCL2, CDK2, CISH, DOK2, FOS, FYN, GAB2, GRB2, HRAS, IFNG, IKZF3, IL2, IL2RA, IL2RB, IL2RG, IRS1, IRS2, JAK1, JAK3, JUN, KRAS, LCK, MAP2K1, MAP2K2, MAPK1, MAPK11, MAPK14, MAPK3, MAPK8, MAPK9, MAPKAPK2, MYC, NRAS, PIK3CA, PIK3R1, PRKCB, PRKCE, PTK2B, PTPN11, RAF1, RASA1, RHOA, SHC1, SOCS1, SOCS2, SOCS3, SOS1, STAM, STAM2, STAT1, STAT3, STAT5A, STAT5B, SYK
Small molecules (2): Ca ++; GTP
These relations were computed from reaction records, so a cited paper may support only one of the underlying steps.

Network:
- Ca ++ affects RHOA [PMID 9029085, 9182672, 9600933, 10779358, 10980705, 11443056 and 17 more].
- GTP affects FOS [PMID 1460037, 1535827, 7568005, 15170389]; GAB2, GRB2, IL2, IL2RA, IL2RB, IL2RG, JAK1, JAK3, PTPN11, SHC1, SOS1 [PMID 1655887, 7509794, 8025955, 9029085, 9973481, 10849428 and 1 more]; LCK [PMID 1655887, 2470098, 7509794, 8025955, 8642247, 9029085 and 17 more]; MAPK11 [PMID 7592586, 8636072, 8798750, 9169478, 9362518, 10066828 and 13 more]; MAPK14 [PMID 7592586, 7693711, 7839144, 7914033, 7997261, 8622669 and 35 more]; PIK3CA [PMID 1375946, 1381348, 1655887, 1718989, 7499247, 7509794 and 56 more]; PIK3R1 [PMID 1375946, 1381348, 1655887, 1718989, 7499247, 7509794 and 62 more]; RAF1 [PMID 1386920, 1639773, 1708096, 1990291, 1996324, 7758431 and 48 more].
- CISH changes the state of IL2, IL2RA [PMID 1545122, 1618313, 1631559, 1940342, 2047859, 2106566 and 18 more].
- DOK2 changes the state of HRAS, IKZF3, KRAS, NRAS [PMID 1460037, 1532814, 9697832, 10369681, 11331873].
- FYN changes the state of PRKCE [PMID 1334462, 1708307, 2196173, 7737351, 8125934, 8316840 and 25 more].
- GAB2 changes the state of HRAS [PMID 1460037, 1532814, 1549362, 1604323, 1652056, 2116237 and 74 more]; IKZF3 [PMID 1460037, 1532814, 9697832, 10369681, 11331873]; KRAS [PMID 1460037, 1532814, 1604323, 7898932, 8223433, 8479536 and 18 more]; MAP2K1, MAP2K2 [PMID 7760801, 7935374, 8394352, 10962581, 12543077]; NRAS [PMID 1460037, 1532814, 1604323, 7898932, 8223433, 8479536 and 14 more].
- GRB2 changes the state of HRAS [PMID 1371879, 1377053, 1379346, 1460037, 1532814, 1549362 and 247 more]; IKZF3 [PMID 1460037, 1532814, 9697832, 10369681, 11331873]; KRAS [PMID 1371879, 1377053, 1460037, 1532814, 1569084, 1604323 and 143 more]; MAP2K1 [PMID 1330321, 7731720, 7760801, 7935374, 7992057, 8248196 and 21 more]; MAP2K2 [PMID 7760801, 7935374, 8394352, 10962581, 12543077]; NRAS [PMID 1371879, 1377053, 1379346, 1460037, 1532814, 1569084 and 142 more]; PRKCE [PMID 1334462, 1374290, 1376928, 1599430, 1705565, 2011584 and 23 more].
- HRAS changes the state of RAF1 [PMID 1386920, 1639773, 1708096, 1990291, 1996324, 7758431 and 49 more].
- IL2 changes the state of HRAS [PMID 1371879, 1377053, 1460037, 1532814, 1549362, 1569084 and 160 more]; IKZF3 [PMID 1460037, 1532814, 9697832, 10369681, 11331873]; KRAS, NRAS [PMID 1371879, 1377053, 1460037, 1532814, 1569084, 1721591 and 100 more]; MAP2K1, MAP2K2 [PMID 7760801, 7935374, 8394352, 10962581, 12543077]; MAPK8, MAPK9 [PMID 9169478, 10066828]; PIK3CA [PMID 1652056, 7629060, 7982920, 8034624, 8052307, 9029085 and 31 more]; PIK3R1 [PMID 7629060, 8034624, 9403696, 10428027, 12393431, 14500293 and 2 more]; PRKCB [PMID 7737351]; PRKCE [PMID 7737351, 10578131]; RHOA [PMID 9029085, 9600933, 10779358, 11443056, 11777936, 11779461 and 12 more]; STAT5A, STAT5B [PMID 7479881, 7543676, 7568001, 7719937, 7719938, 7777534 and 13 more].
- IL2RA changes the state of HRAS [PMID 1371879, 1377053, 1460037, 1532814, 1549362, 1569084 and 160 more]; IKZF3 [PMID 1460037, 1532814, 9697832, 10369681, 11331873]; KRAS, NRAS [PMID 1371879, 1377053, 1460037, 1532814, 1569084, 1721591 and 100 more]; MAP2K1, MAP2K2 [PMID 7760801, 7935374, 8394352, 10962581, 12543077]; MAPK8, MAPK9 [PMID 9169478, 10066828]; PIK3CA [PMID 1652056, 7629060, 7982920, 8034624, 8052307, 9029085 and 31 more]; PIK3R1 [PMID 7629060, 8034624, 9403696, 10428027, 12393431, 14500293 and 2 more]; PRKCE [PMID 7737351, 10578131]; RHOA [PMID 9029085, 9600933, 10779358, 11443056, 11777936, 11779461 and 12 more]; STAT5A, STAT5B [PMID 7479881, 7543676, 7568001, 7719937, 7719938, 7777534 and 13 more].
- IL2RB changes the state of HRAS [PMID 1371879, 1377053, 1460037, 1532814, 1549362, 1569084 and 160 more]; IKZF3 [PMID 1460037, 1532814, 9697832, 10369681, 11331873]; KRAS, NRAS [PMID 1371879, 1377053, 1460037, 1532814, 1569084, 1721591 and 100 more]; MAP2K1, MAP2K2 [PMID 7760801, 7935374, 8394352, 10962581, 12543077]; MAPK8, MAPK9 [PMID 9169478, 10066828]; PIK3CA [PMID 1652056, 7629060, 7982920, 8034624, 8052307, 9029085 and 31 more]; PIK3R1 [PMID 7629060, 8034624, 9403696, 10428027, 12393431, 14500293 and 2 more]; PRKCB [PMID 7737351]; PRKCE [PMID 7737351, 10578131]; RHOA [PMID 9029085, 9600933, 10779358, 11443056, 11777936, 11779461 and 12 more]; STAT3 [PMID 7528668, 7544001, 7568001, 7719937, 7719938, 8782827 and 11 more]; STAT5A, STAT5B [PMID 7479881, 7543676, 7568001, 7719937, 7719938, 7777534 and 16 more].
- IL2RG changes the state of HRAS [PMID 1371879, 1377053, 1460037, 1532814, 1549362, 1569084 and 160 more]; IKZF3 [PMID 1460037, 1532814, 9697832, 10369681, 11331873]; KRAS, NRAS [PMID 1371879, 1377053, 1460037, 1532814, 1569084, 1721591 and 100 more]; MAP2K1, MAP2K2 [PMID 7760801, 7935374, 8394352, 10962581, 12543077]; MAPK8, MAPK9 [PMID 9169478, 10066828]; PIK3CA [PMID 1652056, 7499365, 7629060, 7675087, 7982920, 8034624 and 39 more]; PIK3R1 [PMID 7499365, 7629060, 7675087, 8034624, 8916957, 9065461 and 11 more]; PRKCB [PMID 7737351]; PRKCE [PMID 7737351, 10578131]; RHOA [PMID 9029085, 9600933, 10779358, 11443056, 11777936, 11779461 and 12 more]; STAT3 [PMID 7528668, 7544001, 7568001, 7574495, 7719937, 7719938 and 14 more]; STAT5A, STAT5B [PMID 7479881, 7489741, 7543676, 7568001, 7719937, 7719938 and 21 more].
- JAK1 changes the state of HRAS [PMID 1371879, 1377053, 1460037, 1532814, 1549362, 1569084 and 160 more]; IKZF3 [PMID 1460037, 1532814, 9697832, 10369681, 11331873]; KRAS [PMID 1371879, 1377053, 1460037, 1532814, 1569084, 1721591 and 104 more]; MAP2K1 [PMID 7760801, 7871433, 7935374, 8388392, 8394352, 8934572 and 7 more]; MAP2K2 [PMID 7760801, 7935374, 8388392, 8394352, 10962581, 12543077]; MAPK8, MAPK9 [PMID 9169478, 10066828]; NRAS [PMID 1371879, 1377053, 1460037, 1532814, 1569084, 1721591 and 100 more]; PIK3CA [PMID 1375946, 1381348, 1652056, 1718989, 7499247, 7499365 and 71 more]; PIK3R1 [PMID 1375946, 1381348, 1718989, 7499247, 7499365, 7513258 and 43 more]; PRKCB [PMID 1883394, 7737351, 8125934, 8903320, 9296496, 9846481 and 17 more]; PRKCE [PMID 7737351, 10578131]; RHOA [PMID 9029085, 9600933, 10779358, 11443056, 11777936, 11779461 and 12 more]; STAT1 [PMID 1281555, 7510216, 7512451, 7514165, 7521688, 7537214 and 183 more]; STAT3 [PMID 7510216, 7512451, 7521688, 7528668, 7537214, 7544001 and 67 more]; STAT5A [PMID 7479881, 7489741, 7521688, 7543676, 7568001, 7719937 and 164 more]; STAT5B [PMID 7479881, 7489741, 7521688, 7543676, 7568001, 7719937 and 36 more].
- JAK3 changes the state of HRAS [PMID 1371879, 1377053, 1460037, 1532814, 1549362, 1569084 and 160 more]; IKZF3 [PMID 1460037, 1532814, 9697832, 10369681, 11331873]; KRAS, NRAS [PMID 1371879, 1377053, 1460037, 1532814, 1569084, 1721591 and 100 more]; MAP2K1, MAP2K2 [PMID 7760801, 7935374, 8394352, 10962581, 12543077]; MAPK8, MAPK9 [PMID 9169478, 10066828]; PIK3CA [PMID 1652056, 7499365, 7629060, 7675087, 7982920, 8034624 and 39 more]; PIK3R1 [PMID 7499365, 7629060, 7662955, 7675087, 8034624, 8916957 and 13 more]; PRKCB [PMID 7737351]; PRKCE [PMID 7737351, 10578131]; RHOA [PMID 9029085, 9600933, 10779358, 11443056, 11777936, 11779461 and 12 more]; STAT3 [PMID 7528668, 7544001, 7568001, 7574495, 7719937, 7719938 and 12 more]; STAT5A [PMID 7479881, 7489741, 7543676, 7568001, 7719937, 7719938 and 156 more]; STAT5B [PMID 7479881, 7489741, 7543676, 7568001, 7719937, 7719938 and 26 more].
- Each of KRAS, NRAS changes the state of RAF1 [PMID 1386920, 1639773, 1708096, 1990291, 1996324, 7758431 and 45 more].
- LCK changes the state of HRAS [PMID 1379346, 1460037, 1532814, 1549362, 1652056, 1708307 and 110 more]; IKZF3 [PMID 1460037, 1532814, 9697832, 10369681, 11331873]; KRAS [PMID 1460037, 1532814, 1708307, 8125934, 8316840, 8903320 and 21 more]; MAP2K1, MAP2K2 [PMID 7760801, 7935374, 8394352, 10962581, 12543077]; MAPK8, MAPK9 [PMID 9169478, 10066828]; NRAS [PMID 1379346, 1460037, 1532814, 1708307, 8125934, 8316840 and 29 more]; PIK3CA [PMID 1652056, 7544353, 7629060, 7982920, 8034624, 8034711 and 38 more]; PIK3R1 [PMID 7629060, 8034624, 8397196, 9403696, 10428027, 12393431 and 3 more]; PRKCB [PMID 1708307, 1883394, 7737351, 8125934, 8316840, 8319594 and 34 more]; PRKCE [PMID 1708307, 7737351, 8125934, 8316840, 8319594, 8486706 and 20 more]; RHOA [PMID 1374684, 1381348, 2466336, 2833705, 7543144, 7624799 and 141 more]; STAT1 [PMID 7544001, 7719937, 9153303, 9355737, 10358045, 10602027 and 10 more]; STAT3 [PMID 7528668, 7544001, 7568001, 7719937, 7719938, 9153303 and 23 more]; STAT5A [PMID 7479881, 7543676, 7568001, 7719937, 7719938, 7777534 and 151 more]; STAT5B [PMID 7479881, 7543676, 7568001, 7719937, 7719938, 7777534 and 23 more].
- MAP2K1 changes the state of MAPK1 [PMID 1330321, 1381507, 3287375, 7559390, 7651428, 7898932 and 983 more]; MAPK3 [PMID 1330321, 1381507, 1835084, 3287375, 7535768, 7559390 and 1109 more].
- MAP2K2 changes the state of MAPK1 [PMID 1330321, 1381507, 3287375, 7559390, 7651428, 7898932 and 154 more]; MAPK3 [PMID 1330321, 1381507, 1835084, 3287375, 7535768, 7559390 and 1099 more].
- Each of MAPK1, MAPK3 changes the state of CDK2 [PMID 1396589, 8443411, 9038181, 10085115, 10931829, 10962581 and 56 more].
- MAPK11 changes the state of MAPKAPK2 [PMID 8622688, 8626550, 8774846, 8846784, 9169478, 9393975 and 9 more].
- MAPK14 changes the state of MAPKAPK2 [PMID 8622688, 8626550, 8774846, 8846784, 9169478, 9393975 and 43 more].
- PIK3CA changes the state of MAP2K1, MAP2K2 [PMID 7760801, 7935374, 8394352, 10962581, 12543077]; RHOA [PMID 1374684, 1381348, 2466336, 2833705, 7543144, 7624799 and 135 more].
- PIK3R1 changes the state of MAP2K1, MAP2K2 [PMID 7760801, 7935374, 8394352, 10962581, 12543077]; RHOA [PMID 1372019, 1374684, 1381348, 2466336, 2833705, 7479768 and 208 more].
- PTPN11 changes the state of MAP2K1 [PMID 7760801, 7871433, 7935374, 8388392, 8394352, 8934572 and 7 more]; MAP2K2 [PMID 7760801, 7935374, 8388392, 8394352, 10962581, 12543077].
- RAF1 changes the state of MAP2K1 [PMID 1330321, 7565670, 7565795, 7706312, 7731720, 7731726 and 200 more]; MAP2K2 [PMID 7565670, 7565795, 7706312, 7731720, 7760801, 7760835 and 78 more].
- RASA1 changes the state of HRAS [PMID 1460037, 1532814, 1549362, 1604323, 1645724, 2116237 and 62 more]; IKZF3 [PMID 1460037, 1532814, 9697832, 10369681, 11331873]; KRAS [PMID 1460037, 1532814, 1604323, 1645724, 2122974, 7925272 and 15 more]; NRAS [PMID 1460037, 1532814, 1604323, 1645724, 1904555, 2122974 and 16 more].
- RHOA changes the state of GAB2, GRB2, IL2, IL2RA, IL2RB, IL2RG, JAK1, JAK3, LCK, PTPN11, SHC1, SOS1 [PMID 1655887, 7509794, 8025955, 9029085, 9973481, 10849428 and 1 more]; PIK3CA [PMID 1375946, 1381348, 1655887, 1718989, 7499247, 7509794 and 34 more]; PIK3R1 [PMID 1375946, 1381348, 1655887, 1718989, 7499247, 7509794 and 40 more].
- SHC1 changes the state of HRAS [PMID 1371879, 1377053, 1379346, 1460037, 1532814, 1549362 and 245 more]; IKZF3 [PMID 1460037, 1532814, 9697832, 10369681, 11331873]; KRAS [PMID 1371879, 1377053, 1460037, 1532814, 1569084, 1604323 and 135 more]; MAP2K1 [PMID 1330321, 7731720, 7760801, 7935374, 7992057, 8248196 and 21 more]; MAP2K2 [PMID 7760801, 7935374, 8394352, 10962581, 12543077]; MAPK8, MAPK9 [PMID 9169478, 10066828]; NRAS [PMID 1371879, 1377053, 1460037, 1532814, 1569084, 1604323 and 131 more].
- SOCS1 changes the state of IL2, IL2RA [PMID 1545122, 1618313, 1631559, 1940342, 2047859, 2106566 and 18 more]; IL2RG [PMID 1545122, 1618313, 1631559, 1940342, 1948049, 2047859 and 29 more]; JAK1 [PMID 1545122, 1618313, 1631559, 1940342, 1948049, 2047859 and 46 more]; JAK3 [PMID 1545122, 1618313, 1631559, 1940342, 1948049, 2047859 and 31 more].
- SOCS3 changes the state of HRAS, IKZF3, KRAS, NRAS [PMID 1460037, 1532814, 9697832, 10369681, 11331873]; IL2RA, IL2RB, IL2RG [PMID 1545122, 1618313, 1631559, 1940342, 2047859, 2106566 and 19 more]; IL2 [PMID 1545122, 1618313, 1631559, 1940342, 2047859, 2106566 and 18 more]; JAK1 [PMID 1545122, 1618313, 1631559, 1940342, 2047859, 2106566 and 34 more].
- SOS1 changes the state of HRAS [PMID 1371879, 1377053, 1379346, 1460037, 1532814, 1549362 and 261 more]; IKZF3 [PMID 1460037, 1532814, 9697832, 10369681, 11331873]; KRAS [PMID 1371879, 1377053, 1460037, 1532814, 1569084, 1604323 and 153 more]; MAP2K1 [PMID 7760801, 7935374, 8394352, 8631303, 9560161, 9765155 and 5 more]; MAP2K2 [PMID 7760801, 7935374, 8394352, 10962581, 12543077]; NRAS [PMID 1371879, 1377053, 1460037, 1532814, 1569084, 1604323 and 150 more].
- SYK changes the state of PIK3CA, PIK3R1 [PMID 1375946, 1381348, 1718989, 7499247, 7513258, 7528218 and 40 more]; PRKCE [PMID 1319997, 1374290, 1376928, 1599430, 1705565, 1708307 and 38 more].
- CISH controls phosphorylation of IL2RB, IL2RG, JAK1, JAK3, LCK [PMID 1545122, 1618313, 1631559, 1940342, 2047859, 2106566 and 18 more].
- HRAS controls phosphorylation of RAF1 [PMID 1386920, 1639773, 1708096, 1990291, 1996324, 7760835 and 23 more].
- Each of IL2, IL2RA, IL2RB controls phosphorylation of DOK2 [PMID 9697832]; MAPK11, MAPK14 [PMID 7592586, 8636072, 8798750, 9169478, 9362518, 10066828 and 12 more]; SOCS3 [PMID 10373548, 11331873]; STAT1 [PMID 7544001, 7719937, 10201984, 10602027]; STAT3 [PMID 7528668, 7544001, 7568001, 7719937, 7719938, 8782827 and 8 more]; STAT5A, STAT5B [PMID 7479881, 7543676, 7568001, 7719937, 7719938, 7777534 and 10 more].
- IL2RG controls phosphorylation of DOK2 [PMID 9697832]; MAPK11 [PMID 7592586, 8636072, 8798750, 9169478, 9362518, 10066828 and 12 more]; MAPK14 [PMID 7592586, 7693711, 7839144, 7914033, 7997261, 8622669 and 34 more]; SOCS3 [PMID 10373548, 11331873]; STAT1 [PMID 7544001, 7719937, 10201984, 10602027]; STAT3 [PMID 7528668, 7544001, 7568001, 7719937, 7719938, 8782827 and 8 more]; STAT5A, STAT5B [PMID 7479881, 7543676, 7568001, 7719937, 7719938, 7777534 and 10 more].
- JAK1 controls phosphorylation of DOK2 [PMID 9697832]; MAPK11 [PMID 7592586, 8636072, 8798750, 9169478, 9362518, 10066828 and 12 more]; MAPK14 [PMID 7592586, 7693711, 7839144, 7914033, 7997261, 8622669 and 34 more]; SOCS3 [PMID 10373548, 11331873]; STAT1 [PMID 1281555, 7510216, 7514165, 7537214, 7544001, 7690989 and 154 more]; STAT3 [PMID 7528668, 7537214, 7544001, 7568001, 7678052, 7719937 and 27 more]; STAT5A [PMID 7479881, 7489741, 7543676, 7568001, 7719937, 7719938 and 147 more]; STAT5B [PMID 7479881, 7489741, 7543676, 7568001, 7719937, 7719938 and 18 more].
- JAK3 controls phosphorylation of DOK2 [PMID 9697832]; MAPK11 [PMID 7592586, 8636072, 8798750, 9169478, 9362518, 10066828 and 12 more]; MAPK14 [PMID 7592586, 7693711, 7839144, 7914033, 7997261, 8622669 and 34 more]; SOCS3 [PMID 10373548, 11331873]; STAT1 [PMID 7544001, 7719937, 8197134, 9153303, 9724754, 10542198 and 135 more]; STAT3 [PMID 7528668, 7544001, 7568001, 7719937, 7719938, 9153303 and 5 more]; STAT5A [PMID 7479881, 7543676, 7568001, 7719937, 7719938, 7777534 and 146 more]; STAT5B [PMID 7479881, 7543676, 7568001, 7719937, 7719938, 7777534 and 15 more].
- Each of KRAS, NRAS controls phosphorylation of RAF1 [PMID 1386920, 1639773, 1708096, 1990291, 1996324, 7760835 and 20 more].
- LCK controls phosphorylation of DOK2 [PMID 9697832]; MAPK11 [PMID 7592586, 8636072, 8798750, 9169478, 9362518, 10066828 and 12 more]; MAPK14 [PMID 7592586, 8636072, 8798750, 9169478, 9362518, 10066828 and 14 more]; SOCS3 [PMID 10373548, 11331873, 12783885, 15173187, 16352613, 20736484]; STAT1 [PMID 7544001, 7719937, 9153303, 10602027]; STAT3 [PMID 7528668, 7544001, 7568001, 7719937, 7719938, 9153303 and 10 more]; STAT5A [PMID 7479881, 7543676, 7568001, 7719937, 7719938, 7777534 and 140 more]; STAT5B [PMID 7479881, 7543676, 7568001, 7719937, 7719938, 7777534 and 11 more].
- MAP2K1 controls phosphorylation of MAPK1 [PMID 1330321, 1381507, 7559390, 7651428, 7898932, 7992057 and 938 more]; MAPK3 [PMID 1330321, 1381507, 1835084, 7535768, 7559390, 7651428 and 1060 more]; STAT3 [PMID 7528668, 7544001, 7568001, 7719937, 7719938, 9153303 and 3 more].
- MAP2K2 controls phosphorylation of MAPK1 [PMID 1330321, 1381507, 7559390, 7651428, 7898932, 7992057 and 110 more]; MAPK3 [PMID 1330321, 1381507, 1835084, 7535768, 7559390, 7651428 and 1059 more]; STAT3 [PMID 7528668, 7544001, 7568001, 7719937, 7719938, 9153303 and 3 more].
- MAPK11 controls phosphorylation of MAPKAPK2 [PMID 8846784, 9169478, 9528766, 10066828].
- MAPK14 controls phosphorylation of MAPKAPK2 [PMID 8846784, 9169478, 9528766, 10066828, 12171911, 15271996 and 34 more].
- RHOA controls phosphorylation of PIK3R1 [PMID 1655887, 7509794, 8025955, 9029085, 9973481, 10849428 and 1 more].
- Each of SHC1, SYK controls phosphorylation of MAPK11, MAPK14 [PMID 7592586, 8636072, 8798750, 9169478, 9362518, 10066828 and 12 more].
- SOCS1 controls phosphorylation of IL2RB, IL2RG, LCK [PMID 1545122, 1618313, 1631559, 1940342, 2047859, 2106566 and 18 more]; JAK1 [PMID 1545122, 1618313, 1631559, 1940342, 1948049, 2047859 and 38 more]; JAK3 [PMID 1545122, 1618313, 1631559, 1940342, 1948049, 2047859 and 29 more]; STAT5A, STAT5B [PMID 7479881, 7521688, 7543676, 7568001, 7719937, 7719938 and 16 more].
- SOCS3 controls phosphorylation of IL2RB, IL2RG, JAK3, LCK [PMID 1545122, 1618313, 1631559, 1940342, 2047859, 2106566 and 18 more]; JAK1 [PMID 1545122, 1618313, 1631559, 1940342, 2047859, 2106566 and 23 more]; STAT5A, STAT5B [PMID 7479881, 7521688, 7543676, 7568001, 7719937, 7719938 and 16 more].
- CISH controls transport of IL2 [PMID 1545122, 1618313, 1631559, 1940342, 2047859, 2106566 and 18 more].
- Each of DOK2, GAB2, GRB2, RASA1, SHC1, SOS1 controls transport of IKZF3 [PMID 1460037, 1532814, 9697832, 10369681, 11331873].
- Each of HRAS, KRAS, NRAS controls transport of RAF1 [PMID 1639773, 1708096, 1990291, 1996324, 7760835, 8180183 and 13 more].
- Each of IL2, IL2RA, IL2RB, IL2RG controls transport of IKZF3 [PMID 1460037, 1532814, 9697832, 10369681, 11331873]; STAT1 [PMID 7544001, 7719937, 10602027]; STAT3 [PMID 7528668, 7544001, 7568001, 7719937, 7719938, 9305919 and 2 more]; STAT5A, STAT5B [PMID 7479881, 7543676, 7568001, 7719937, 7719938, 7777534 and 10 more].
- JAK1 controls transport of IKZF3 [PMID 1460037, 1532814, 9697832, 10369681, 11331873]; STAT1 [PMID 7544001, 7719937, 9153303, 10602027]; STAT3 [PMID 7528668, 7544001, 7568001, 7719937, 7719938, 9153303 and 4 more]; STAT5A, STAT5B [PMID 7479881, 7543676, 7568001, 7719937, 7719938, 7777534 and 11 more].
- Each of JAK3, LCK controls transport of IKZF3 [PMID 1460037, 1532814, 9697832, 10369681, 11331873]; STAT1 [PMID 7544001, 7719937, 9153303, 10602027]; STAT3 [PMID 7528668, 7544001, 7568001, 7719937, 7719938, 9153303 and 3 more]; STAT5A, STAT5B [PMID 7479881, 7543676, 7568001, 7719937, 7719938, 7777534 and 11 more].
- Each of MAP2K1, MAP2K2 controls transport of STAT3 [PMID 7528668, 7544001, 7568001, 7719937, 7719938, 9153303 and 3 more].
- Each of MAPK1, MAPK3 controls transport of CDK2 [PMID 10962581].
- SOCS1 controls transport of IL2 [PMID 1545122, 1618313, 1631559, 1940342, 2047859, 2106566 and 18 more]; STAT5A, STAT5B [PMID 7479881, 7543676, 7568001, 7719937, 7719938, 7777534 and 10 more].
- SOCS3 controls transport of IKZF3 [PMID 1460037, 1532814, 9697832, 10369681, 11331873]; IL2 [PMID 1545122, 1618313, 1631559, 1940342, 2047859, 2106566 and 18 more]; STAT5A, STAT5B [PMID 7479881, 7543676, 7568001, 7719937, 7719938, 7777534 and 10 more].
- IKZF3 controls expression of BCL2 [PMID 10369681].
- Each of IL2, IL2RA, IL2RB, IL2RG, JAK1, JAK3, LCK controls expression of MYC [PMID 9133424, 10899310, 10993906]; SOCS3 [PMID 10373548].
- MAPK1 controls expression of FOS [PMID 1460037, 1535827, 7568005, 7889942, 9595433, 10493750 and 1 more]; IFNG [PMID 6434688, 10843677]; JUN [PMID 1460037, 1535827, 10493750].
- MAPK3 controls expression of FOS [PMID 1460037, 1535827, 7568005, 7889942, 9595433, 10493750 and 2 more]; IFNG [PMID 6434688, 10843677]; JUN [PMID 1460037, 1535827, 10493750].
- RHOA controls expression of FOS [PMID 1460037, 1535827, 7568005, 15170389].
- Each of STAM, STAM2 controls expression of MYC [PMID 9133424, 10899310, 10993906].
- Found in complexes with one another: GAB2, GRB2, IL2, IL2RA, IL2RB, IL2RG, JAK1, JAK3, LCK, PIK3CA, PIK3R1, PTPN11, SHC1, SOS1 [PMID 2303462, 7556090, 8112292, 8943348, 9489702, 9716598 and 29 more].
- Found in complexes with one another: GAB2, GRB2, IL2, IL2RA, IL2RB, IL2RG, JAK1, JAK3, LCK, MAPK1, SHC1, SOS1.
- Found in complexes with one another: GAB2, GRB2, IL2, IL2RA, IL2RB, IL2RG, JAK1, JAK3, LCK, MAPK3, SHC1, SOS1.
- Found in complexes with one another: IL2, IL2RA, IL2RB, IL2RG, IRS1, JAK1, JAK3, LCK, PIK3CA, PIK3R1 [PMID 11604231, 11897402, 12704343, 16621671, 17097148].
- Found in complexes with one another: IL2, IL2RA, IL2RB, IL2RG, IRS2, JAK1, JAK3, LCK, PIK3CA, PIK3R1 [PMID 11897402, 12704343, 17097148].
- Found in complexes with one another: FYN, IL2, IL2RB, IL2RG, JAK1, JAK3, PIK3CA, PIK3R1.
- Found in complexes with one another: IL2, IL2RA, IL2RB, IL2RG, JAK1, JAK3, LCK, PTK2B [PMID 17634955].
- Found in complexes with one another: IL2, IL2RA, IL2RB, IL2RG, JAK1, JAK3, LCK, STAM.
- Found in complexes with one another: IL2, IL2RA, IL2RB, IL2RG, JAK1, JAK3, LCK, STAM2.
- Found in complexes with one another: IL2, IL2RA, IL2RB, IL2RG, JAK1, JAK3, LCK, SYK.
- Found in complexes with one another: IL2RB, IL2RG, JAK1, JAK3, LCK, SOCS1 [PMID 14607831].
- Found in complexes with one another: IL2RB, JAK1, LCK, SOCS2, SOCS3 [PMID 15541651, 15677447].
- Found in complexes with one another: CISH, IL2RB, JAK1, LCK.
- Found in complexes with one another: RASA1, SOCS3.
- Found in complexes with one another: HRAS, IKZF3.
- Found in complexes with one another: IKZF3, KRAS.
- Found in complexes with one another: IKZF3, NRAS.
- Found in complexes with one another: DOK2, RASA1.